Pathway figure: Phase II study of the PI3K inhibitor copanlisib in combination with the anti-CD20 monoclonal antibody rituximab for patients with marginal zone lymphoma: treatment rationale and protocol design of the COUP-1 trial
Paper: A phase II study of the PI3K inhibitor copanlisib in combination with the anti-CD20 monoclonal antibody rituximab for patients with marginal zone lymphoma: treatment rationale and protocol design of the COUP-1 trial. Alexander Grunenberg, et al. BMC Cancer. 2021;21:749. PMC8243426, F1
Possible Homo sapiens genes, matched automatically to the figure's text: BCR, LYN, BTK, SYK, MTOR

Caption: PI3K signaling pathway in physiological and malignant B-cells. PI3K activity is regulated in both a B-cell receptor (BCR) and receptor tyrosine kinase (RTK) mode. Upon RTK stimulation PI3K catalyses phosphatidylinositol 4,5-bisphosphonate (PIP2) to generate phosphatidylinositol 3,4,5-triphosphate (PIP3), resulting in recruitment of AKT (Protein kinase B) and activation of the mTOR (mechanistic target of rapamycin) pathway. On the other hand, BCR stimulation leads to the recruitment of BTK (bruton tyrosine kinase) via PIP3 with downstream activation of the MAPK (mitogen-activated protein kinase) and NFĸB (nuclear factor ‘kappa-light-chain-enhancer’ of activated B-cells) signaling pathway. Pathological triggering of both signaling pathways eventually results in increased proliferation and survival advantage of the B-cell. MZL = marginal zone lymphoma, Syk = spleen tyrosine kinase, Lyn = kinase
